SRP40 (SGD:S000001800)
GO-CAM causal activity model. Organism: Saccharomyces cerevisiae S288C.

Annotated activities:
- SRP40 has no recorded molecular function [no data found: GO_REF:0000015]
- SRP40 acts in nucleocytoplasmic transport [sequence similarity: PMID 8702624]
Other statements:
- SRP40 (located in nucleolus) [direct assay: PMID 8702624]